Ortholog: Ranavirus helicase
KEGG ortholog K26885

Functional classification:
- KEGG Orthology (KO) > Not Included in Pathway or Brite > Unclassified: genetic information processing > Viral proteins
